Menaquinone biosynthesis in Rickettsia rickettsii (strain Iowa)

Class: Quinol/quinone metabolism

Sub-pathway: menaquinol from 1,4-dihydroxy-2-naphthoate
Step 2 of 2: Ubiquinone/menaquinone biosynthesis C-methyltransferase UbiE, gene ubiE (RrIowa_1235), UniProt B0BUT9, EC 2.1.1.163, 2.1.1.201
  a 2-demethylmenaquinol + S-adenosyl-L-methionine = a menaquinol + S-adenosyl-L-homocysteine + H(+) [RHEA:42640]
  a 2-methoxy-6-(all-trans-polyprenyl)benzene-1,4-diol + S-adenosyl-L-methionine = a 5-methoxy-2-methyl-3-(all-trans-polyprenyl)benzene-1,4-diol + S-adenosyl-L-homocysteine + H(+) [RHEA:28286]
  Evidence for the pathway: by sequence model
